Organism: Thermoanaerobacter sp. (strain X514)

Sub-pathway: S-adenosylmethioninamine from S-adenosyl-L-methionine
Step 1 of 1: S-adenosylmethionine decarboxylase proenzyme, gene speH (Teth514_1608), UniProt B0K199, EC 4.1.1.50
  S-adenosyl-L-methionine + H(+) = S-adenosyl 3-(methylsulfanyl)propylamine + CO2 [RHEA:15981]
  Cofactors: pyruvate
  Evidence for the pathway: by sequence model

Pathway: S-adenosylmethioninamine biosynthesis (amine and polyamine biosynthesis) in Thermoanaerobacter sp. (strain X514).
